A mathematical model

Compartments: compartment (size 1)

Species
- source: initial 0; fixed
- GlcX: initial 6.71945
- Glc: initial 5
- ATP: initial 2.10284
- trioseP: initial 7.84743
- ADP: initial 1.49716
- NAD: initial 0.65
- BPG: initial 0.000275511
- NADH: initial 0.33
- ACA: initial 8.33276
- ACAX: initial 1.31218
- sink: initial 0; fixed

Reactions
1. vinGlc: source => (nothing)
   modifier: GlcX (lowers the rate)
   rate = k0 / yvol * (GlcX0 - GlcX)
2. vGlcTrans: GlcX <=> 59 Glc
   rate = V1 / yvol * GlcX / (Ktrans + GlcX)
3. vHKPFK: Glc + 2 ATP <=> 2 trioseP + 2 ADP
   rate = V2 * Glc * ATP / (1 + (ATP / Ki)^q)
4. vGAPDH: trioseP + NAD <=> BPG + NADH
   rate = k3 * trioseP * NAD
5. vlowpart: BPG + 2 ADP <=> ACA + 2 ATP
   rate = k4 * BPG * ADP
6. vADH: ACA + NADH <=> NAD
   rate = k5 * ACA * NADH
7. vATPase: ATP <=> ADP
   rate = k6 * ATP
8. vstorage: Glc + 2 ATP <=> 2 ADP
   rate = k7 * Glc * ATP
9. vglycerol: trioseP + NADH <=> NAD
   rate = k8 * trioseP * NADH
10. vdifACA: 59 ACA <=> ACAX
   rate = k9 / yvol * (ACA - ACAX)
11. voutACA: ACAX <=> sink
   rate = (k0 + k10) / yvol * ACAX

Parameters
k0 = 2.82529; V1 = 49.1132; Ktrans = 0.04; V2 = 10.5992; q = 2.64; Ki = 1.24464; k3 = 10.2311; k4 = 126519; k5 = 17.2154; k6 = 3.2; k7 = 1.5115; k8 = 1.87206
k9 = 0.690539; k10 = 0.869329; Atot = 3.6; Ntot = 0.98; yvol = 59; GlcX0 = 24

This is Danø2006_Glycolysis_Reduction (BioModels MODEL5952308332).

Publication: PMID 17010168